# Pirenzepine (USAN/INN)
KEGG drug D08389

[Properties]
  Formula: C19H21N5O2
  Exact mass: 351.1695
  Mol weight: 351.40

[Efficacy]
  Antisecretory (gastric acid), Anti-ulcerative, Muscarinic acetylcholine receptor antagonist

[Pathways of the targets]
  Calcium signaling pathway (hsa04020)
  Neuroactive ligand-receptor interaction (hsa04080)
  Cholinergic synapse (hsa04725)
  Gastric acid secretion (hsa04971)
  Pancreatic secretion (hsa04972)

[Class]
  Neuropsychiatric agent
  DG01491  Muscarinic cholinergic receptor antagonist
  Gastrointestinal agent
  DG01975  Agents for peptic ulcer

[Classification]
  Anatomical Therapeutic Chemical (ATC) classification > A ALIMENTARY TRACT AND METABOLISM > A02 DRUGS FOR ACID RELATED DISORDERS > A02B DRUGS FOR PEPTIC ULCER AND GASTRO-OESOPHAGEAL REFLUX DISEASE (GORD) > A02BX Other drugs for peptic ulcer and gastro-oesophageal reflux disease (GORD) > A02BX03 Pirenzepine
  Risk category of Japanese OTC drugs > Second-class OTC drugs > Inorganic and organic chemicals > Pirenzepine
  Drug groups > Neuropsychiatric agent > DG01491  Muscarinic cholinergic receptor antagonist > DG00026  Pirenzepine
  Drug groups > Gastrointestinal agent > DG01975  Agents for peptic ulcer > DG00026  Pirenzepine
  Target-based classification of drugs > G Protein-coupled receptors > Rhodopsin family > Acetylcholine (muscarinic) > CHRM

[Comment]
  Tricyclic compound
  Treatment of gastric ulcers and diabetic neuropathy
  Same as: C07508
  ATC code: A02BX03
  Chemical structure group: DG00026
  Product (DG00026): D05276<JP>

[Cross-references]
  CAS: 28797-61-7
  PubChem: 96025075
  ChEBI: 8247
  LigandBox: D08389
  NIKKAJI: J20.030A
